Pathway: spermidine biosynthesis
Organism: Synechococcus sp. (strain JA-2-3B'a(2-13)) (Cyanobacteria bacterium Yellowstone B-Prime)

Class: Amine and polyamine biosynthesis

Sub-pathway: spermidine from putrescine
Step 1 of 1: Polyamine aminopropyltransferase, gene speE (CYB_0058), UniProt Q2JQ57, EC 2.5.1.16
  S-adenosyl 3-(methylsulfanyl)propylamine + putrescine = S-methyl-5'-thioadenosine + spermidine + H(+) [RHEA:12721]
  Location: Cytoplasm
  Evidence for the pathway: by sequence model
